Adenosine Diphosphate
Oreochromis mossambicus, Comparative Toxicogenomics Database, MeSH D000244

Interactions in context:
- Adenosine Diphosphate inhibits the reaction [benthiocarb results in decreased activity of ACHE protein] (PMID 2743920)
